Organism: Homo sapiens
Category: Metabolite Pathway / Drug Action

Summary:
Acebutolol (also known as Sectral or Prent) is a selective β1 adrenergic receptor antagonist (beta blocker), which can be used for treatment of high blood pressure (hypertension) and irregular heartbeats (arrhythmias). Acebutolol also has the ability to mild intrinsic sympathomimetic activity (ISA) with effective range of dosage. Adrenaline (also known as epinephrine) can activate β1 adrenergic receptor so that the heart rate and output will be increased. Renin is a hormone that generated from kidney, which could lead to constriction of blood vessels. Beta blockers could efficiently prohibit renin release.

Reactions:
1. Transport: 3 Sodium [Extracellular Space] + Calcium [Cytosol] => Calcium [Extracellular Space] + 3 Sodium [Cytosol]; transporter: Sodium/calcium exchanger 1 (SLC8A1)
2. Transport: Potassium [Cytosol] => Potassium [Extracellular Space]; transporter: Potassium channel subfamily K member 1 (KCNK1), ATP-sensitive inward rectifier potassium channel (IKATP) (KCNJ8, ABCC8, KCNJ11, ABCC9), Voltage-gated rapid delayed rectifying potassium channel (IKr) (KCNE2, KCNH2, ALG10B), Inward rectifier potassium channel (IK1) (KCNJ2, KCNJ4), Voltage-gated slow delayed rectifying potassium channel (IK5) (KCNQ1, KCNE1), Voltage-gated ultra rapid delayed rectifying potassium channel (DLG1, KCNA5), Voltage-gated rapidly activating transient outward delayed rectifying potassium channel (IKto) (KCNIP2, KCND3), Acetylcholine-activated potassium channel (IKACh) (KCNJ5, KCNJ3)
3. Transport: Sodium [Extracellular Space] + Potassium [Cytosol] => Sodium [Cytosol] + Potassium [Extracellular Space]; transporter: Potassium/sodium hyperpolarization-activated cyclic nucleotide-gated channel 4 (HCN4)
4. Transport: 3 Sodium [Cytosol] + 2 Potassium [Extracellular Space] => 3 Sodium [Extracellular Space] + 2 Potassium [Cytosol]; transporter: Sodium/potassium ATPase (ATP1B2, ATP1A1, ATP1B1, FXYD2, ATP1A4, ATP1A2, ATP1B3, ATP1A3)
5. Transport: Sodium [Extracellular Space] => Sodium [Cytosol]; transporter: Voltage-gated sodium channel (INa) (SCN5A, SNTB1, SNTB2, SNTA1)
6. Transport: Calcium [Extracellular Space] => Calcium [Cytosol]; transporter: Voltage-gated T-type calcium channel (ICaT) (CACNA1G, CACNA1H), Voltage-depenent L-type calcium channel (CACNA2D2, CACNB1, CACNA1C)
7. Transport: Calcium [Cytosol] => Calcium [sarcoplasmic reticulum]; transporter: Ryanodine receptor 2 (RYR2)
8. Adenosine triphosphate [Cardiomyocyte, Cytosol] + Water [Cardiomyocyte, Cytosol] + Calcium [Cardiomyocyte, Cytosol] => Adenosine diphosphate [Cardiomyocyte, Cytosol] + Phosphate [Cardiomyocyte, Cytosol] + Calcium [Cardiomyocyte, sarcoplasmic reticulum]; catalyst: Sarcoplasmic/endoplasmic reticulum calcium ATPase 2 (ATP2A2) in sarcoplasmic reticulum; EC 3.6.3.8
9. Troponin + Calcium => Calcium_Troponin; in Cytoplasm

Regulation:
Activation (+): Acebutolol Activation of Beta-1 adrenergic receptor; Beta-1 adrenergic receptor (ADRB1); Acebutolol
Activation (+): cAMP-dependent protein kinase catalytic subunit alpha (PRKACA) [Cytosol]; cAMP-dependent protein kinase type I-alpha regulatory subunit (PRKAR1A) [Cytosol]; G-protein signalling cascade; Beta-1 adrenergic receptor (ADRB1) [Cell Membrane]
Activation (+): cAMP-dependent protein kinase catalytic subunit alpha (PRKACA) [Cytosol]; cAMP-dependent protein kinase catalytic subunit alpha activates Voltage-depenent L-type calcium channel; Voltage-depenent L-type calcium channel (CACNA2D2, CACNA1C, CACNB1) [Cell Membrane]
Activation (+): cAMP-dependent protein kinase catalytic subunit alpha (PRKACA) [Cytosol]; cAMP-dependent protein kinase catalytic subunit alpha activates Ryanodine receptor 2; Ryanodine receptor 2 (RYR2) [sarcoplasmic reticulum]
Activation (+): Calcium [Cytosol]; Calcium activates Ryanodine receptor 2; Ryanodine receptor 2 (RYR2) [sarcoplasmic reticulum]
Activation (+): G-protein signalling cascade; Muscarinic acetylcholine receptor M2 (CHRM2) [Cell Membrane]; Acetylcholine-activated potassium channel (IKACh) (KCNJ5, KCNJ3)
Inhibition (-): Cardiac phospholamban inhibits Sarcoplasmic/endoplasmic reticulum calcium ATPase 2; Sarcoplasmic/endoplasmic reticulum calcium ATPase 2 (ATP2A2); Cardiac phospholamban (PLN) [sarcoplasmic reticulum]
[Calcium:Troponin] activates (+) Tropomyosin (TPM1, TPM2)

Linked pathways:
Acebutolol Activation of Beta-1 adrenergic receptor; Muscle Contraction via Tropomyosin; G-protein signalling cascade; Cardiac phospholamban inhibits Sarcoplasmic/endoplasmic reticulum calcium ATPase 2; cAMP-dependent protein kinase catalytic subunit alpha activates Voltage-depenent L-type calcium channel; cAMP-dependent protein kinase catalytic subunit alpha activates Ryanodine receptor 2; Calcium activates Ryanodine receptor 2

Proteins:
Sodium/potassium-transporting ATPase subunit alpha-3 (ATP1A3, P13637); Ryanodine receptor 2 (RYR2, Q92736); ATP-binding cassette sub-family C member 8 (ABCC8, Q09428); Sodium channel protein type 5 subunit alpha (SCN5A, Q14524); ATPase, (Na+)/K+ transporting, beta 4 polypeptide (B7ZKV8); Sodium/potassium-transporting ATPase subunit gamma (FXYD2, P54710); Beta-1-syntrophin (SNTB1, Q13884); Troponin; ATP-binding cassette sub-family C member 9 (ABCC9, O60706); Sodium/potassium-transporting ATPase subunit beta-3 (ATP1B3, P54709); Potassium voltage-gated channel subfamily A member 5 (KCNA5, P22460); Disks large homolog 1 (DLG1, Q12959); Sarcoplasmic/endoplasmic reticulum calcium ATPase 2 (ATP2A2, P16615); Sodium/calcium exchanger 1 (SLC8A1, P32418); Inward rectifier potassium channel 2 (KCNJ2, P63252); Muscarinic acetylcholine receptor M2 (CHRM2, P08172); cAMP-dependent protein kinase catalytic subunit alpha (PRKACA, P17612); Sodium/potassium-transporting ATPase subunit beta-1 (ATP1B1, P05026); Sodium/potassium-transporting ATPase subunit beta-2 (ATP1B2, P14415); Voltage-dependent L-type calcium channel subunit alpha-1C (CACNA1C, Q13936); Potassium voltage-gated channel subfamily H member 2 (KCNH2, Q12809); Beta-2-syntrophin (SNTB2, Q13425); Alpha-1-syntrophin (SNTA1, Q13424); Potassium voltage-gated channel subfamily KQT member 1 (KCNQ1, P51787); Sodium/potassium-transporting ATPase subunit alpha-4 (ATP1A4, Q13733); Cardiac phospholamban (PLN, P26678); Potassium/sodium hyperpolarization-activated cyclic nucleotide-gated channel 4 (HCN4, Q9Y3Q4); Sodium/potassium-transporting ATPase subunit alpha-1 (ATP1A1, P05023); Voltage-dependent calcium channel subunit alpha-2/delta-2 (CACNA2D2, Q9NY47); Voltage-dependent T-type calcium channel subunit alpha-1G (CACNA1G, O43497); ATP-sensitive inward rectifier potassium channel 11 (KCNJ11, Q14654); Voltage-dependent T-type calcium channel subunit alpha-1H (CACNA1H, O95180); Voltage-dependent L-type calcium channel subunit beta-1 (CACNB1, Q02641); Beta-1 adrenergic receptor (ADRB1, P08588); cAMP-dependent protein kinase type I-alpha regulatory subunit (PRKAR1A, P10644); Potassium voltage-gated channel subfamily E member 1 (KCNE1, P15382); Kv channel-interacting protein 2 (KCNIP2, Q9NS61); Potassium voltage-gated channel subfamily E member 2 (KCNE2, Q9Y6J6); G protein-activated inward rectifier potassium channel 1 (KCNJ3, P48549); G protein-activated inward rectifier potassium channel 4 (KCNJ5, P48544); Inward rectifier potassium channel 4 (KCNJ4, P48050); Potassium voltage-gated channel subfamily D member 3 (KCND3, Q9UK17); Potassium channel subfamily K member 1 (KCNK1, O00180); Sodium/potassium-transporting ATPase subunit alpha-2 (ATP1A2, P50993); ATP-sensitive inward rectifier potassium channel 8 (KCNJ8, Q15842); Putative Dol-P-Glc:Glc(2)Man(9)GlcNAc(2)-PP-Dol alpha-1,2-glucosyltransferase (ALG10B, Q5I7T1); Tropomyosin beta chain (TPM2, P07951); Tropomyosin alpha-1 chain (TPM1, P09493)

Metabolites:
Acebutolol; Adenosine diphosphate; Adenosine triphosphate; Calcium; Phosphate; Potassium; Sodium; Water

References:
PMID 2825170, PMID 10477438, PMID 15164054, PMID 2430951, PMID 7536695, PMID 14702039, PMID 12953268, PMID 12539047, PMID 15174025

Pathway: Acebutolol Action Pathway (SMP0000296, PW000364)